EC 4.1.1.39: ribulose-bisphosphate carboxylase (BRENDA) (part 1 of 12)
Reaction: 2 3-phospho-D-glycerate + 2 H+ = D-ribulose 1,5-bisphosphate + CO2 + H2O
Class: Lyases > Carbon-carbon lyases > Carboxy-lyases
Synonyms: Ribulose diphosphate carboxylase, Carboxydismutase, Diphosphoribulose carboxylase, D-Ribulose 1,5-diphosphate carboxylase, Ribulose 1,5-diphosphate carboxylase, Ribulose 1,5-bisphosphate carboxylase, D-Ribulose-1,5-bisphosphate carboxylase, Rubisco, Ribulose bisphosphate carboxylase-oxygenase, Ribulose 1,5-diphosphate carboxylase/oxygenase, Ribulose diphosphate carboxylase/oxygenase, RuBP carboxylase, Ribulose 1,5-bisphosphate carboxylase-oxygenase, LESS17, PSS15, PSSU1, Ribulose 1,5-bisphosphate carboxylase/oxygenase, Water stress responsive proteins 1, 2 and 14, ribulose-1,5-bisphosphate carboxylase/oxygenase, Galdieria Rubisco, ribulose-1,5-bisphosphate (RuBP) carboxylase/oxygenase, RuBPCO, ribulose bisphosphate carboxylase/oxygenase, Pk-Rubisco, archaeal Rubisco, Tk-Rubisco, ribulose-bisphosphate carboxylase/oxygenase, ribulose-1,5-bisphosphate carboxylase, ribulose-bisphosphate carboxylase, RuBP carboxylase/oxygenase, barley rubisco, red-type form I RuBisCO, RuBPC, D-ribulose 1,5-bisphosphate carboxylase/oxygenase, RuBPcase, type III ribulose 1,5-bisphosphate carboxylase/oxygenase, Rbc, Form II Rubisco, RbcL2, form III ribulose-1,5-bisphosphate carboxylase/oxygenase, D-ribulose-1,5-bisphosphate carboxylase/oxygenase, ribulose-1,5-bisphosphate carboxylase/oxygenase large subunit, rbcL, ribulose-1,5-bisphosphate carboxylase/oxygenase small subunit, ribulose bisphosphate carboxylase, RubisCO redlike form I, CbbS-1, CbbL-1, green-like type rubisco, ribulose bisphosphate carboxylase/oxygenase large subunit, CbbS-2, CbbL-2, RuBisCO-like protein, RLP, RubiscoL, rbcS, Ribulose bisphosphate carboxylase large chain, Rubisco small subunit, rbcLS, MbR, Rubisco-LSU, form I RubisCO, rbcS1, CbbM, ribulose-1, 5-bisphosphate carboxylase/oxygenase, RuBisCO 2, RubisCO 1, CbbL1 protein, CbbL2 protein, type III Rubisco, ribulose 1,5 bisphosphate carboxylase/oxygenase, AF_1638, ribulose 1, 5-bisphosphate carboxylase/oxygenase, TK2290, RbcS-T
BRENDA pathways: methionine metabolism; photosynthesis; purine metabolism
KEGG pathways: Biosynthesis of secondary metabolites; Carbon fixation in photosynthetic organisms; Cysteine and methionine metabolism; Glyoxylate and dicarboxylate metabolism; Microbial metabolism in diverse environments
MetaCyc pathways: Calvin-Benson-Bassham cycle; Rubisco shunt; S-methyl-5-thio-alpha-D-ribose 1-phosphate degradation I; nucleoside and nucleotide degradation (archaea); photorespiration I; photorespiration II; photorespiration III

Penarrubia, L.; Moreno, J. Ribulose 1,5-bisphosphate carboxylase/oxygenase from citrus leaves (1988), Phytochemistry, 27, 1999-2004.
Organisms: Citrus sinensis
Reaction and mechanism: 2 3-phospho-D-glycerate + 2 H+ = D-ribulose 1,5-bisphosphate + CO2 + H2O (D-ribulose 1,5-bisphosphate + CO2 = 2 3-phospho-D-glycerate, carboxylase reaction)
Natural substrates and products: D-Ribulose 1,5-bisphosphate + CO2 -> ?
Substrates and products: D-Ribulose 1,5-bisphosphate + CO2 -> D-3-Phosphoglycerate
KM: 0.021 mM for CO2; 0.34 mM for D-ribulose 1,5-bisphosphate
Localisation: cytoplasm
Source tissue: leaf
Subunits: hexadecamer (L8S8, 8 * 50000 (L) + 8 * 15500 (S), SDS-PAGE)
Molecular weight: 15500 Da (L8S8, 8 * 50000 (L) + 8 * 15500 (S), SDS-PAGE); 50000 Da (L8S8, 8 * 50000 (L) + 8 * 15500 (S), SDS-PAGE); 524000 Da (polyacrylamide gradient gel electrophoresis)
pH optimum: 7.4-8
Stability: bovine serum albumin stabilizes; detergent, e.g. Triton X-100, Tween stabilizes

Heda, G.D.; Madigan, M.T. Thermal properties and oxygenase activity of ribulose-1,5-bisphosphate carboxylase from the thermophilic purple bacterium Chromatium tepidum (1988), FEMS Microbiol. Lett., 51, 45-50.
Organisms: Allochromatium vinosum, Thermochromatium tepidum
Reaction and mechanism: 2 3-phospho-D-glycerate + 2 H+ = D-ribulose 1,5-bisphosphate + CO2 + H2O (D-ribulose 1,5-bisphosphate + CO2 = 2 3-phospho-D-glycerate, carboxylase reaction) [Thermochromatium tepidum, Allochromatium vinosum]; 2 3-phospho-D-glycerate + 2 H+ = D-ribulose 1,5-bisphosphate + CO2 + H2O (D-Ribulose 1,5-bisphosphate + O2 = D-3-phosphoglycerate + 2-phosphoglycolate, oxygenase reaction) [Thermochromatium tepidum, Allochromatium vinosum]
Natural substrates and products: D-Ribulose 1,5-bisphosphate + CO2 -> ? [Thermochromatium tepidum, Allochromatium vinosum]
Substrates and products: D-Ribulose 1,5-bisphosphate + CO2 -> D-3-Phosphoglycerate [Thermochromatium tepidum, Allochromatium vinosum]; D-Ribulose 1,5-bisphosphate + O2 -> D-3-Phosphoglycerate + 2-phosphoglycolate [Thermochromatium tepidum, Allochromatium vinosum]
Specific activity: 79 µmol/min/mg (carboxylase) [Thermochromatium tepidum]
Localisation: cytoplasm [Thermochromatium tepidum, Allochromatium vinosum]
pH optimum: 7.6 (carboxylation) [Thermochromatium tepidum]; 9.3 (oxygenation) [Thermochromatium tepidum]
Temperature optimum: 35-40 °C [Allochromatium vinosum]; 40 °C (oxygenation) [Thermochromatium tepidum]; 50 °C (carboxylation) [Thermochromatium tepidum]
Temperature range: 20-45 °C [Allochromatium vinosum]; 30-55 °C [Thermochromatium tepidum]
Thermal stability: 50 °C (stable up to) [Allochromatium vinosum]; 60 °C (stable up to) [Thermochromatium tepidum]
Purification: partial [Thermochromatium tepidum, Allochromatium vinosum]

Holuigue, L.; Herrera, L.; Phillips, O.M.; Young, M.; Alende, J.E. CO2 fixation by mineral-leaching bacteria: characteristics of the ribulose bisphosphate carboxylase-oxygenase of Thiobacilllus ferrooxidans (1987), Biotechnol. Appl. Biochem., 9, 497-505.
Organisms: Acidithiobacillus ferrooxidans
Reaction and mechanism: 2 3-phospho-D-glycerate + 2 H+ = D-ribulose 1,5-bisphosphate + CO2 + H2O (D-ribulose 1,5-bisphosphate + CO2 = 2 3-phospho-D-glycerate, carboxylase reaction)
Natural substrates and products: D-Ribulose 1,5-bisphosphate + CO2 -> ?
Substrates and products: D-Ribulose 1,5-bisphosphate + CO2 -> D-3-Phosphoglycerate
Inhibitors (-): 6-phosphogluconate
KM: 0.028 mM for CO2; 0.08 mM for D-ribulose 1,5-bisphosphate
Specific activity: 112 µmol/min/mg (carboxylase)
Localisation: cytoplasm
Subunits: hexadecamer (A8B8, 8 * 54000 (A) + 8 * 15500 (B), SDS-PAGE)
Molecular weight: 15500 Da (A8B8, 8 * 54000 (A) + 8 * 15500 (B), SDS-PAGE); 54000 Da (A8B8, 8 * 54000 (A) + 8 * 15500 (B), SDS-PAGE); 570000 Da (non-denaturing gel electrophoresis)
Storage: 4°C, 70% (NH4)2SO4
Purification: partial

Newman, S.M.; Cattolico, R.A. Structural, functional, and evolutionary analysis of ribulose-1,5-bisphosphate carboxylase from chromophytic alga Olisthodiscus luteus (1987), Plant Physiol., 84, 483-490.
Organisms: Olisthodiscus luteus
Reaction and mechanism: 2 3-phospho-D-glycerate + 2 H+ = D-ribulose 1,5-bisphosphate + CO2 + H2O (D-ribulose 1,5-bisphosphate + CO2 = 2 3-phospho-D-glycerate, carboxylase reaction)
Natural substrates and products: D-Ribulose 1,5-bisphosphate + CO2 -> ?
Substrates and products: D-Ribulose 1,5-bisphosphate + CO2 -> D-3-Phosphoglycerate
Metals and ions: Mg2+ (activation)
KM: 0.023 mM for CO2; 0.048 mM for D-ribulose 1,5-bisphosphate
Localisation: cytoplasm
Subunits: hexadecamer (A8B8, 8 * 55000 (A) + 8 * 15000 (B))
Molecular weight: 15000 Da (A8B8, 8 * 55000 (A) + 8 * 15000 (B)); 55000 Da (A8B8, 8 * 55000 (A) + 8 * 15000 (B)); 588000 Da (sucrose density gradient sedimentation)
pH optimum: 7.5-8.1
pH range: 7.5-8.1
Temperature optimum: 37 °C
Storage: -20°C or -70°C, 30 mM NaHCO3, 10 mM MgCl2, 2 weeks, 80% of activity retained

Torres-Ruiz, J.; McFadden, B.A. The nature of L8 and L8S8 forms of ribulose bisphosphate carboxylase/oxygenase from Chromatium vinosum (1987), Arch. Biochem. Biophys., 254, 63-68.
Organisms: Allochromatium vinosum
Reaction and mechanism: 2 3-phospho-D-glycerate + 2 H+ = D-ribulose 1,5-bisphosphate + CO2 + H2O (D-ribulose 1,5-bisphosphate + CO2 = 2 3-phospho-D-glycerate, carboxylase reaction)
Natural substrates and products: D-Ribulose 1,5-bisphosphate + CO2 -> ?
Substrates and products: D-Ribulose 1,5-bisphosphate + CO2 -> D-3-Phosphoglycerate
Localisation: cytoplasm

Van Vu, J.C; Bowes, G.; Allen, L.H. Properties of ribulose-1,5-bisphosphate carboxylase from dark- and light-exposed soybean leaves (1986), Plant Sci., 44, 119-123.
Organisms: Glycine max
Protein: soybean
Reaction and mechanism: 2 3-phospho-D-glycerate + 2 H+ = D-ribulose 1,5-bisphosphate + CO2 + H2O (D-ribulose 1,5-bisphosphate + CO2 = 2 3-phospho-D-glycerate, carboxylase reaction)
Natural substrates and products: D-Ribulose 1,5-bisphosphate + CO2 -> ?
Substrates and products: D-Ribulose 1,5-bisphosphate + CO2 -> D-3-Phosphoglycerate
Metals and ions: Mg2+ (activation)
KM: 0.0172 mM for CO2; 0.25 mM for D-ribulose 1,5-bisphosphate
Specific activity: 0.17-1.35 µmol/min/mg (dark-grown, carboxylase); 0.325 µmol/min/mg (light-grown, carboxylase)
Localisation: cytoplasm
Source tissue: leaf

Bergenhem, N.; Carlsson, U. Rapid ion-exchange chromatography for preparative separations of proteins. II. Application to anaerobic purification of ribulose-1,5-bisphosphate carboxylase/oxygenase (1986), J. Chromatogr., 360, 279-281.
Organisms: Spinacia oleracea
Protein: spinach
Reaction and mechanism: 2 3-phospho-D-glycerate + 2 H+ = D-ribulose 1,5-bisphosphate + CO2 + H2O (D-ribulose 1,5-bisphosphate + CO2 = 2 3-phospho-D-glycerate, carboxylase reaction)
Natural substrates and products: D-Ribulose 1,5-bisphosphate + CO2 -> ?
Substrates and products: D-Ribulose 1,5-bisphosphate + CO2 -> D-3-Phosphoglycerate
Specific activity: 1.8 µmol/min/mg (carboxylase)
Localisation: cytoplasm
Source tissue: leaf

Paechi, C.; Dybing, C.D. Purification and degradation of ribulose bisphosphate carboxylase from soybean leaves (1986), Plant Physiol., 81, 97-102.
Organisms: Glycine max
Protein: soybean
Reaction and mechanism: 2 3-phospho-D-glycerate + 2 H+ = D-ribulose 1,5-bisphosphate + CO2 + H2O (D-ribulose 1,5-bisphosphate + CO2 = 2 3-phospho-D-glycerate, carboxylase reaction)
Natural substrates and products: D-Ribulose 1,5-bisphosphate + CO2 -> ?
Substrates and products: D-Ribulose 1,5-bisphosphate + CO2 -> D-3-Phosphoglycerate
Inhibitors (-): 2-mercaptoethanol
Localisation: cytoplasm

Terzaghi, B.E.; Laing, W.A.; Christeller, J.T.; Petersen, G.B.; Hill, D.F. Ribulose 1,5-bisphosphate carboxylase. Effect on the catalytic properties of changing methionine-330 to leucine in the Rhodospirillum rubrum enzyme (1986), Biochem. J., 235, 839-846.
Organisms: Rhodospirillum rubrum
Reaction and mechanism: 2 3-phospho-D-glycerate + 2 H+ = D-ribulose 1,5-bisphosphate + CO2 + H2O (D-ribulose 1,5-bisphosphate + CO2 = 2 3-phospho-D-glycerate, carboxylase reaction); 2 3-phospho-D-glycerate + 2 H+ = D-ribulose 1,5-bisphosphate + CO2 + H2O (D-Ribulose 1,5-bisphosphate + O2 = D-3-phosphoglycerate + 2-phosphoglycolate, oxygenase reaction)
Natural substrates and products: D-Ribulose 1,5-bisphosphate + CO2 -> ?
Substrates and products: D-Ribulose 1,5-bisphosphate + CO2 -> D-3-Phosphoglycerate; D-Ribulose 1,5-bisphosphate + O2 -> D-3-Phosphoglycerate + 2-phosphoglycolate
KM: 0.05 mM for D-ribulose 1,5-bisphosphate (wild-type enzyme); 0.16 mM for CO2 (wild-type enzyme); 0.17 mM for O2 (wild-type enzyme); 1.4 mM for D-ribulose 1,5-bisphosphate (mutant Met330Leu); 2.35 mM for CO2 (mutant Met330Leu); 6 mM for O2 (mutant Met330Leu)
Variants: M330L (increase of Km for carboxylase and oxygenase reaction)
Cloning: expression in Escherichia coli

Plumley, F.G.; Kirchman, D.L.; Hodson, R.E.; Schmidt, G.W. Ribulose bisphosphate carboxylase from three chlorophyll c-containing algae (1986), Plant Physiol., 80, 685-691.
Organisms: Chlamydomonas reinhardtii, Coccolithophora sp., Cryptomonas sp., Cylindrotheca fusiformis
Reaction and mechanism: 2 3-phospho-D-glycerate + 2 H+ = D-ribulose 1,5-bisphosphate + CO2 + H2O (D-ribulose 1,5-bisphosphate + CO2 = 2 3-phospho-D-glycerate, carboxylase reaction) [Chlamydomonas reinhardtii, Cryptomonas sp., Coccolithophora sp., Cylindrotheca fusiformis]
Natural substrates and products: D-Ribulose 1,5-bisphosphate + CO2 -> ? [Chlamydomonas reinhardtii, Cryptomonas sp., Coccolithophora sp., Cylindrotheca fusiformis]
Substrates and products: D-Ribulose 1,5-bisphosphate + CO2 -> D-3-Phosphoglycerate [Chlamydomonas reinhardtii, Cryptomonas sp., Coccolithophora sp., Cylindrotheca fusiformis]

Salvucci, M.E.; Portis, A.R.; Orgen, W.L. Purification of ribulose-1,5-bisphosphate carboxylase/oxygenase large with high specific activity by fast protein liquid chromatography (1986), Anal. Biochem., 153, 97-101.
Organisms: Spinacia oleracea
Protein: spinach
Reaction and mechanism: 2 3-phospho-D-glycerate + 2 H+ = D-ribulose 1,5-bisphosphate + CO2 + H2O (D-ribulose 1,5-bisphosphate + CO2 = 2 3-phospho-D-glycerate, carboxylase reaction)
Natural substrates and products: D-Ribulose 1,5-bisphosphate + CO2 -> ?
Substrates and products: D-Ribulose 1,5-bisphosphate + CO2 -> D-3-Phosphoglycerate
Metals and ions: Mg2+ (activation)
Specific activity: 2.76 µmol/min/mg (avtivated by 20 mM NaHCO3, carboxylase)
Localisation: chloroplast; cytoplasm
Source tissue: leaf
Storage: 4°C, significant decline of activity in 3 days

Toman, P.D.; Lynch, J.J.; Schmidt, R.R. Purification and partial characterization of ribulose bisphosphate carboxylase holoenzyme and its subunits from Chlorella sorokinia and use of its antigen affinity-purified antibodies in specific immunoprecipitation and immunoadsorption procedures (1985), Plant Physiol., 79, 806-814.
Organisms: Chlorella sorokiniana
Reaction and mechanism: 2 3-phospho-D-glycerate + 2 H+ = D-ribulose 1,5-bisphosphate + CO2 + H2O (D-ribulose 1,5-bisphosphate + CO2 = 2 3-phospho-D-glycerate, carboxylase reaction)
Natural substrates and products: D-Ribulose 1,5-bisphosphate + CO2 -> ?
Substrates and products: D-Ribulose 1,5-bisphosphate + CO2 -> D-3-Phosphoglycerate
Metals and ions: Mg2+ (activation)
Specific activity: 0.133 µmol/min/mg (carboxylase)
Localisation: cytoplasm
Subunits: hexadecamer (A8B8, 8 * 55000 (A) + 8 *15800 (B), SDS-PAGE)
Molecular weight: 55000 Da (A8B8, 8 * 55000 (A) + 8 *15800 (B), SDS-PAGE); 562000 Da (gel filtration)
Storage: -20°C, 2 mM DTT, 25 mM Tris-buffer pH 8.9, 190 mM Gly

Makino, A.; Mae, T.; Ohira, K. Enzymic properties of ribulose-1,5-bisphosphate carboxylase/oxygenase purified from rice leaves (1985), Plant Physiol., 79, 57-61.
Organisms: Oryza sativa
Reaction and mechanism: 2 3-phospho-D-glycerate + 2 H+ = D-ribulose 1,5-bisphosphate + CO2 + H2O (D-ribulose 1,5-bisphosphate + CO2 = 2 3-phospho-D-glycerate, carboxylase reaction); 2 3-phospho-D-glycerate + 2 H+ = D-ribulose 1,5-bisphosphate + CO2 + H2O (D-Ribulose 1,5-bisphosphate + O2 = D-3-phosphoglycerate + 2-phosphoglycolate, oxygenase reaction)
Natural substrates and products: D-Ribulose 1,5-bisphosphate + CO2 -> ?
Substrates and products: D-Ribulose 1,5-bisphosphate + CO2 -> D-3-Phosphoglycerate; D-Ribulose 1,5-bisphosphate + O2 -> D-3-Phosphoglycerate + 2-phosphoglycolate
Metals and ions: Co2+ (activation); Mg2+ (activation)
KM: 0.008 mM for CO2; 0.029 mM for D-ribulose 1,5-bisphosphate (oxygenation); 0.031 mM for D-ribulose 1,5-bisphosphate (carboxylation); 0.37 mM for O2
Storage: 0-4°C, phosphate buffer, DTT, EDTA, glycerol, 1 year

Hammond, R.W.; Ryan, F.J. Partial purification and characterization of ribulose-1,5-bisphophate carboxylase from the developing endosperm tissue of Zea mays L (1985), J. Plant Physiol., 119, 97-107.
Organisms: Zea mays
Protein: corn
Reaction and mechanism: 2 3-phospho-D-glycerate + 2 H+ = D-ribulose 1,5-bisphosphate + CO2 + H2O (D-ribulose 1,5-bisphosphate + CO2 = 2 3-phospho-D-glycerate, carboxylase reaction)
Natural substrates and products: D-Ribulose 1,5-bisphosphate + CO2 -> ?
Substrates and products: D-Ribulose 1,5-bisphosphate + CO2 -> D-3-Phosphoglycerate
Specific activity: 0.131 µmol/min/mg (carboxylase)
Localisation: chloroplast; plastid
Source tissue: endosperm

Servaites, J.C. Crystalline ribulose bisphosphate carboxylase/oxygenase of high integrity and catalytic activity from Nicotiana tabacum (1985), Arch. Biochem. Biophys., 238, 154-160.
Organisms: Nicotiana tabacum
Reaction and mechanism: 2 3-phospho-D-glycerate + 2 H+ = D-ribulose 1,5-bisphosphate + CO2 + H2O (D-ribulose 1,5-bisphosphate + CO2 = 2 3-phospho-D-glycerate, carboxylase reaction)
Natural substrates and products: D-Ribulose 1,5-bisphosphate + CO2 -> ?
Substrates and products: D-Ribulose 1,5-bisphosphate + CO2 -> D-3-Phosphoglycerate
KM: 0.009-0.013 mM for D-ribulose 1,5-bisphosphate; 0.012-0.015 mM for CO2
Localisation: cytoplasm
Source tissue: leaf
Subunits: x * 55000 + x * 14000, SDS-PAGE
Molecular weight: 14000 Da (x * 55000 + x * 14000, SDS-PAGE); 55000 Da (x * 55000 + x * 14000, SDS-PAGE); 515000 Da (gel filtration); 538000 Da (gel filtration)
Stability: casein and leupeptin protect against proteolysis
Storage: 4°C, 25 mM Tris-HCl, pH 7.2, 0.1 mM EDTA, 2 months stable

Burnap, R.L.; Trench, R.K. Isolation and characterization of ribulose bisphosphate carboxylase from the cyanellae of Cyanophora paradoxa (1984), FEMS Microbiol. Lett., 21, 271-275.
Organisms: Cyanophora paradoxa
Reaction and mechanism: 2 3-phospho-D-glycerate + 2 H+ = D-ribulose 1,5-bisphosphate + CO2 + H2O (D-ribulose 1,5-bisphosphate + CO2 = 2 3-phospho-D-glycerate, carboxylase reaction)
Natural substrates and products: D-Ribulose 1,5-bisphosphate + CO2 -> ?
Substrates and products: D-Ribulose 1,5-bisphosphate + CO2 -> D-3-Phosphoglycerate
Localisation: cyanelle
Molecular weight: 545000 Da (calculated from size of subunits assuming L8S8 geometry)

Jordan, D.B.; Ogren, W.L. Species variation in kinetic properties of ribulose 1,5-bisphosphate carboxylase/oxygenase (1983), Arch. Biochem. Biophys., 227, 425-433.
Organisms: Amaranthus hybridus, Aphanizomenon flos-aquae, Aphanocapsa alpicola, Echinochloa crus-galli, Helianthus maximus, Nicotiana tabacum, Panicum milioides, Petroselinum crispum, Plectonema borganum, Polypodium aureum, Portulaca oleracea, Rhodospirillum rubrum, Setaria italica, Solanum lycopersicum, Sorghum bicolor, Glycine max, Medicago sativa, Spinacia oleracea, Zea mays
Protein: soybean [Glycine max]; alfalfa [Medicago sativa]; spinach [Spinacia oleracea]; corn [Zea mays]
Reaction and mechanism: 2 3-phospho-D-glycerate + 2 H+ = D-ribulose 1,5-bisphosphate + CO2 + H2O (D-ribulose 1,5-bisphosphate + CO2 = 2 3-phospho-D-glycerate, carboxylase reaction) [Spinacia oleracea, Zea mays, Nicotiana tabacum, Glycine max, Petroselinum crispum, Medicago sativa, Solanum lycopersicum, Sorghum bicolor, Rhodospirillum rubrum, Panicum milioides, Helianthus maximus, Echinochloa crus-galli, Portulaca oleracea, Setaria italica, Polypodium aureum, Aphanocapsa alpicola, Plectonema borganum, Amaranthus hybridus, Aphanizomenon flos-aquae]; 2 3-phospho-D-glycerate + 2 H+ = D-ribulose 1,5-bisphosphate + CO2 + H2O (D-Ribulose 1,5-bisphosphate + O2 = D-3-phosphoglycerate + 2-phosphoglycolate, oxygenase reaction) [Spinacia oleracea, Zea mays, Nicotiana tabacum, Petroselinum crispum, Medicago sativa, Solanum lycopersicum, Sorghum bicolor, Rhodospirillum rubrum, Panicum milioides, Helianthus maximus, Echinochloa crus-galli, Portulaca oleracea, Setaria italica, Polypodium aureum, Aphanocapsa alpicola, Plectonema borganum, Amaranthus hybridus, Aphanizomenon flos-aquae]
Natural substrates and products: D-Ribulose 1,5-bisphosphate + CO2 -> ? [Spinacia oleracea, Zea mays, Nicotiana tabacum, Glycine max, Petroselinum crispum, Medicago sativa, Solanum lycopersicum, Sorghum bicolor, Rhodospirillum rubrum, Panicum milioides, Helianthus maximus, Echinochloa crus-galli, Portulaca oleracea, Setaria italica, Polypodium aureum, Aphanocapsa alpicola, Plectonema borganum, Amaranthus hybridus, Aphanizomenon flos-aquae]
Substrates and products: D-Ribulose 1,5-bisphosphate + CO2 -> D-3-Phosphoglycerate [Spinacia oleracea, Zea mays, Nicotiana tabacum, Glycine max, Petroselinum crispum, Medicago sativa, Solanum lycopersicum, Sorghum bicolor, Rhodospirillum rubrum, Panicum milioides, Helianthus maximus, Echinochloa crus-galli, Portulaca oleracea, Setaria italica, Polypodium aureum, Aphanocapsa alpicola, Plectonema borganum, Amaranthus hybridus, Aphanizomenon flos-aquae]; D-Ribulose 1,5-bisphosphate + O2 -> D-3-Phosphoglycerate + 2-phosphoglycolate [Spinacia oleracea, Zea mays, Nicotiana tabacum, Petroselinum crispum, Medicago sativa, Solanum lycopersicum, Sorghum bicolor, Rhodospirillum rubrum, Panicum milioides, Helianthus maximus, Echinochloa crus-galli, Portulaca oleracea, Setaria italica, Polypodium aureum, Aphanocapsa alpicola, Plectonema borganum, Amaranthus hybridus, Aphanizomenon flos-aquae]
Metals and ions: Co2+ (activation) [Spinacia oleracea, Zea mays, Nicotiana tabacum, Glycine max, Petroselinum crispum, Medicago sativa, Solanum lycopersicum, Sorghum bicolor, Rhodospirillum rubrum, Panicum milioides, Helianthus maximus, Echinochloa crus-galli, Portulaca oleracea, Setaria italica, Polypodium aureum, Aphanocapsa alpicola, Plectonema borganum, Amaranthus hybridus, Aphanizomenon flos-aquae]; Mg2+ (activation) [Spinacia oleracea, Zea mays, Nicotiana tabacum, Glycine max, Petroselinum crispum, Medicago sativa, Solanum lycopersicum, Sorghum bicolor, Rhodospirillum rubrum, Panicum milioides, Helianthus maximus, Echinochloa crus-galli, Portulaca oleracea, Setaria italica, Polypodium aureum, Aphanocapsa alpicola, Plectonema borganum, Amaranthus hybridus, Aphanizomenon flos-aquae]

Reger, B.J.; Ku, M.S.B.; Potter, J.W.; Evans, J.J. Purification and characterization of maize ribulose-1,5-bisphosphate carboxylase (1983), Phytochemistry, 22, 1127-1132.
Organisms: Zea mays
Protein: corn
Reaction and mechanism: 2 3-phospho-D-glycerate + 2 H+ = D-ribulose 1,5-bisphosphate + CO2 + H2O (D-ribulose 1,5-bisphosphate + CO2 = 2 3-phospho-D-glycerate, carboxylase reaction)
Natural substrates and products: D-Ribulose 1,5-bisphosphate + CO2 -> ?
Substrates and products: D-Ribulose 1,5-bisphosphate + CO2 -> D-3-Phosphoglycerate
Specific activity: 2.36 µmol/min/mg (carboxylase)
Localisation: chloroplast
Source tissue: leaf
Subunits: hexadecamer (L8S8, 8 * 53500 (L) + 8 * 13000 (S), SDS-PAGE)
Molecular weight: 13000 Da (L8S8, 8 * 53500 (L) + 8 * 13000 (S), SDS-PAGE); 53500 Da (L8S8, 8 * 53500 (L) + 8 * 13000 (S), SDS-PAGE); 532000 Da (sedimentation equilibrium)
Storage: -80°C, ammonium sulfate precipitate

Simpson, S.A.; Lawlis, V.B.; Mueller, D.D. Ribulose-1,5-bisphosphate carboxylase from comfrey: isolation and characterization (1983), Phytochemistry, 22, 1121-1125.
Organisms: Symphytum sp.
Protein: comfrey
Reaction and mechanism: 2 3-phospho-D-glycerate + 2 H+ = D-ribulose 1,5-bisphosphate + CO2 + H2O (D-ribulose 1,5-bisphosphate + CO2 = 2 3-phospho-D-glycerate, carboxylase reaction)
Natural substrates and products: D-Ribulose 1,5-bisphosphate + CO2 -> ?
Substrates and products: D-Ribulose 1,5-bisphosphate + CO2 -> D-3-Phosphoglycerate
Metals and ions: Mg2+ (activation)
KM: 0.03 mM for D-ribulose 1,5-bisphosphate; 0.13 mM for CO2
Specific activity: 1.3 µmol/min/mg (carboxylase)
Localisation: chloroplast
Source tissue: leaf
Subunits: hexadecamer (8 * 50000 + 8 * 12700, SDS-PAGE)
Molecular weight: 12700 Da (8 * 50000 + 8 * 12700, SDS-PAGE); 50000 Da (8 * 50000 + 8 * 12700, SDS-PAGE); 501600 Da (calcuation from stoichiometry of subunits)
pH optimum: 7.4
Storage: frozen, 0.53 M NaCl

Asami, S.; Takabe, T.; Akazawa, T.; Codd, G.A. Ribulose 1,5-bisphosphate carboxylase from the halophilic cyanobacterium Aphanothece halophytica (1983), Arch. Biochem. Biophys., 225, 713-721.
Organisms: Aphanothece halophytica
Reaction and mechanism: 2 3-phospho-D-glycerate + 2 H+ = D-ribulose 1,5-bisphosphate + CO2 + H2O (D-ribulose 1,5-bisphosphate + CO2 = 2 3-phospho-D-glycerate, carboxylase reaction)
Natural substrates and products: D-Ribulose 1,5-bisphosphate + CO2 -> ?
Substrates and products: D-Ribulose 1,5-bisphosphate + CO2 -> D-3-Phosphoglycerate
Metals and ions: Mg2+ (activation)
KM: 21.3 mM for CO2; 24.9 mM for D-ribulose 1,5-bisphosphate

Schloss, J.V.; Phares, E.F.; Long, M.V.; Norton, I.L.; Stringer, C.D.; Hartman, F.C. Ribulosebisphosphate carboxylase/oxygenase from Rhodospirillum rubrum (1982), Methods Enzymol., 90, 522-528.
Organisms: Rhodospirillum rubrum
Reaction and mechanism: 2 3-phospho-D-glycerate + 2 H+ = D-ribulose 1,5-bisphosphate + CO2 + H2O (D-ribulose 1,5-bisphosphate + CO2 = 2 3-phospho-D-glycerate, carboxylase reaction)
Natural substrates and products: D-Ribulose 1,5-bisphosphate + CO2 -> ?
Substrates and products: D-Ribulose 1,5-bisphosphate + CO2 -> D-3-Phosphoglycerate; D-ribulose 1,5-bisphosphate + CO2 + H2O <=> 2 3-phospho-D-glycerate + 2 H+
Metals and ions: Co2+ (can substitute Mg2+ in oxygenase reaction); Fe2+ (can substitute Mg2+ in carboxylase reaction); Mn2+ (can substitute Mg2+ in carboxylase reaction)
Inhibitors (-): 2-Carboxyhexitol 1,6-bisphosphate; 2-Carboxyribitol 1,5-bisphosphate; 6-phosphogluconate
KM: 0.034 mM for D-ribulose 1,5-bisphosphate; 60 mM for CO2 (CO2 in form of HCO3-)
Specific activity: 6 µmol/min/mg (carboxylase)
Localisation: cytoplasm

Ranty, B.; Cavalie, G. Purification and properties of ribulose 1,5-bisphosphate carboxylase from sunflower leaves (1982), Planta, 155, 388-391.
Organisms: Helianthus annuus
Reaction and mechanism: 2 3-phospho-D-glycerate + 2 H+ = D-ribulose 1,5-bisphosphate + CO2 + H2O (D-ribulose 1,5-bisphosphate + CO2 = 2 3-phospho-D-glycerate, carboxylase reaction)
Natural substrates and products: D-Ribulose 1,5-bisphosphate + CO2 -> ?
Substrates and products: D-Ribulose 1,5-bisphosphate + CO2 -> D-3-Phosphoglycerate; D-ribulose 1,5-bisphosphate + CO2 + H2O <=> 2 3-phospho-D-glycerate + 2 H+
KM: 0.1-0.12 mM for D-ribulose 1,5-bisphosphate; 18-25 mM for CO2 (CO2 in form of HCO3-)
Localisation: chloroplast
Source tissue: leaf
Stability: crude extracts instable, stabilization by MgSO4 or K2SO4

Purhohit, K.; Becker, R.R.; Evans, H.J. D-Ribulose-1,5-bisphosphate carboxylase/oxygenase from chemolithotrophically grown Rhizobium japonicum (1982), Biochim. Biophys. Acta, 715, 230-239.
Organisms: Bradyrhizobium japonicum
Reaction and mechanism: 2 3-phospho-D-glycerate + 2 H+ = D-ribulose 1,5-bisphosphate + CO2 + H2O (D-ribulose 1,5-bisphosphate + CO2 = 2 3-phospho-D-glycerate, carboxylase reaction); 2 3-phospho-D-glycerate + 2 H+ = D-ribulose 1,5-bisphosphate + CO2 + H2O (D-Ribulose 1,5-bisphosphate + O2 = D-3-phosphoglycerate + 2-phosphoglycolate, oxygenase reaction)
Natural substrates and products: D-Ribulose 1,5-bisphosphate + CO2 -> ?
Substrates and products: D-Ribulose 1,5-bisphosphate + CO2 -> D-3-Phosphoglycerate; D-Ribulose 1,5-bisphosphate + O2 -> D-3-Phosphoglycerate + 2-phosphoglycolate
Metals and ions: Mg2+; Mn2+ (activation)
Inhibitors (-): 4-phosphoerythronate
KM: 0.048 mM for D-ribulose 1,5-bisphosphate (oxygenation); 0.06 mM for D-ribulose 1,5-bisphosphate (carboxylation); 0.254 mM for CO2
Subunits: x * 55000 + x * 14200, SDS-PAGE
Molecular weight: 14200 Da (x * 55000 + x * 14200, SDS-PAGE); 55000 Da (x * 55000 + x * 14200, SDS-PAGE)
Storage: -80°C, 20 mM Tris, 1 mM EDTA, 10 mM MgCl2, 1 mM DTT, 1 mM phenylmethylsulfonylfluoride, 2 mM diisopropylfluorophosphate, glycerol, 1 month, 70% activity

Rejda, J.M.; Johal, S.; Chollet, R. Enzymic and physicochemical characterization of ribulose 1,5-bisphosphate carboxylase/oxygenase from diploid and tetraploid cultivars of perennial ryegrass (1981), Arch. Biochem. Biophys., 210, 617-624.
Organisms: Lolium perenne
Reaction and mechanism: 2 3-phospho-D-glycerate + 2 H+ = D-ribulose 1,5-bisphosphate + CO2 + H2O (D-ribulose 1,5-bisphosphate + CO2 = 2 3-phospho-D-glycerate, carboxylase reaction)
Natural substrates and products: D-Ribulose 1,5-bisphosphate + CO2 -> ?
Substrates and products: D-Ribulose 1,5-bisphosphate + CO2 -> D-3-Phosphoglycerate
Source tissue: leaf
Subunits: x * 54500 + x * 13000, SDS-PAGE
Molecular weight: 13000 Da (x * 54500 + x * 13000, SDS-PAGE); 54500 Da (x * 54500 + x * 13000, SDS-PAGE)

Chollet, R. Inactivation of crystalline tobacco ribulosebisphosphate carboxylase by modification of arginine residues with 2,3-butanedione and phenylglyoxal (1981), Biochim. Biophys. Acta, 658, 177-190.
Organisms: Nicotiana tabacum
Reaction and mechanism: 2 3-phospho-D-glycerate + 2 H+ = D-ribulose 1,5-bisphosphate + CO2 + H2O (D-ribulose 1,5-bisphosphate + CO2 = 2 3-phospho-D-glycerate, carboxylase reaction)
Natural substrates and products: D-Ribulose 1,5-bisphosphate + CO2 -> ?
Substrates and products: D-Ribulose 1,5-bisphosphate + CO2 -> D-3-Phosphoglycerate
Inhibitors (-): 2,3-Butanedione; Phenylglyoxal
Source tissue: leaf

Johal, S.; Bourque, D.P.; Smith, W.W.; Suh, S.W.; Eisenberg, D. Crystallization and characterization of ribulose 1,5-bisphosphate carboxylase/oxygenase from eight plant species (1980), J. Biol. Chem., 255, 8873-8880.
Organisms: Gossypium hirsutum, Medicago sativa, Nicotiana sylvestris, Nicotiana tabacum, Solanum lycopersicum, Solanum tuberosum, Spinacia oleracea, Zea mays
Protein: cotton [Gossypium hirsutum]; alfalfa [Medicago sativa]; potato [Solanum tuberosum]; spinach [Spinacia oleracea]; corn [Zea mays]
Reaction and mechanism: 2 3-phospho-D-glycerate + 2 H+ = D-ribulose 1,5-bisphosphate + CO2 + H2O (D-ribulose 1,5-bisphosphate + CO2 = 2 3-phospho-D-glycerate, carboxylase reaction) [Spinacia oleracea, Zea mays, Solanum tuberosum, Nicotiana tabacum, Medicago sativa, Solanum lycopersicum, Gossypium hirsutum, Nicotiana sylvestris]; 2 3-phospho-D-glycerate + 2 H+ = D-ribulose 1,5-bisphosphate + CO2 + H2O (D-Ribulose 1,5-bisphosphate + O2 = D-3-phosphoglycerate + 2-phosphoglycolate, oxygenase reaction) [Spinacia oleracea, Zea mays, Solanum tuberosum, Nicotiana tabacum, Medicago sativa, Solanum lycopersicum, Gossypium hirsutum, Nicotiana sylvestris]
Natural substrates and products: D-Ribulose 1,5-bisphosphate + CO2 -> ? [Spinacia oleracea, Zea mays, Solanum tuberosum, Nicotiana tabacum, Medicago sativa, Solanum lycopersicum, Gossypium hirsutum, Nicotiana sylvestris]
Substrates and products: D-Ribulose 1,5-bisphosphate + CO2 -> D-3-Phosphoglycerate [Spinacia oleracea, Zea mays, Solanum tuberosum, Nicotiana tabacum, Medicago sativa, Solanum lycopersicum, Gossypium hirsutum, Nicotiana sylvestris]; D-Ribulose 1,5-bisphosphate + O2 -> D-3-Phosphoglycerate + 2-phosphoglycolate [Spinacia oleracea, Zea mays, Solanum tuberosum, Nicotiana tabacum, Medicago sativa, Solanum lycopersicum, Gossypium hirsutum, Nicotiana sylvestris]
Specific activity: 0.01 µmol/min/mg (oxygenase) [Gossypium hirsutum]; 0.02 µmol/min/mg (oxygenase) [Nicotiana tabacum, Solanum lycopersicum]; 0.03 µmol/min/mg (oxygenase) [Solanum tuberosum]; 0.04 µmol/min/mg (oxygenase) [Medicago sativa]; 0.08 µmol/min/mg (oxygenase) [Spinacia oleracea]; 0.08 µmol/min/mg (carboxylase) [Solanum lycopersicum, Gossypium hirsutum]; 0.17 µmol/min/mg (carboxylase) [Medicago sativa]; 0.18 µmol/min/mg (carboxylase) [Solanum tuberosum]; 0.19 µmol/min/mg (carboxylase) [Nicotiana tabacum]; 0.85 µmol/min/mg (carboxylase) [Spinacia oleracea]
Source tissue: leaf [Spinacia oleracea, Zea mays, Solanum tuberosum, Nicotiana tabacum, Medicago sativa, Solanum lycopersicum, Gossypium hirsutum, Nicotiana sylvestris]

Taylor, S.C.; Dow, C.S. Ribulose-1,5-bisphosphate carboxylase from Rhodomicrobium vannielii (1980), J. Gen. Microbiol., 116, 81-87.
Organisms: Rhodomicrobium vannielii
Reaction and mechanism: 2 3-phospho-D-glycerate + 2 H+ = D-ribulose 1,5-bisphosphate + CO2 + H2O (D-ribulose 1,5-bisphosphate + CO2 = 2 3-phospho-D-glycerate, carboxylase reaction)
Natural substrates and products: D-Ribulose 1,5-bisphosphate + CO2 -> ?
Substrates and products: D-Ribulose 1,5-bisphosphate + CO2 -> D-3-Phosphoglycerate
Metals and ions: Co2+ (can substitute Mg2+ in oxygenase reaction); Mg2+ (activation); Mn2+ (can substitute Mg2+ in carboxylase reaction); Ni2+ (can substitute Mg2+ in carboxylase reaction)
Inhibitors (-): 6-phosphogluconate
Localisation: cytoplasm
Subunits: dodecamer (L6S6, 6 * 56200 (L) + 6 * 15700 (S))
Molecular weight: 15700 Da (L6S6, 6 * 56200 (L) + 6 * 15700 (S)); 56200 Da (L6S6, 6 * 56200 (L) + 6 * 15700 (S)); 430000 Da (gel filtration)
Storage: -80°C, 1 month